Kit ligand (gene KITLG, UniProt P21583, HMDBP12111); also called Mast cell growth factor, Stem cell factor, c-Kit ligand, MGF, SCF

Organism: Homo sapiens
Specific function: Ligand for the receptor-type protein-tyrosine kinase KIT. Plays an essential role in the regulation of cell survival and proliferation, hematopoiesis, stem cell maintenance, gametogenesis, mast cell development, migration and function, and in melanogenesis. KITLG/SCF binding can activate several signaling pathways. Promotes phosphorylation of PIK3R1, the regulatory subunit of phosphatidylinositol 3-kinase, and subsequent activation of the kinase AKT1. KITLG/SCF and KIT also transmit signals via GRB2 and activation of RAS, RAF1 and the MAP kinases MAPK1/ERK2 and/or MAPK3/ERK1. KITLG/SCF and KIT promote activation of STAT family members STAT1, STAT3 and STAT5. KITLG/SCF and KIT promote activation of PLCG1, leading to the production of the cellular signaling molecules diacylglycerol and inositol 1,4,5-trisphosphate. KITLG/SCF acts synergistically with other cytokines, probably interleukins.
Domains: SCF (PF02404)

Associated metabolites:
Diacylglycerol

Pathways:
Hematopoietic cell lineage (map04640); MAPK signaling pathway (map04010); Melanogenesis (map04916); Phospholipase D signaling pathway (map04072); PI3K-Akt signaling pathway (map04151); Rap1 signaling pathway (map04015); Ras signaling pathway (map04014)

Gene Ontology:
Biological process: MAPK cascade; positive regulation of Ras protein signal transduction; embryonic hemopoiesis; positive regulation of myeloid leukocyte differentiation; positive regulation of melanocyte differentiation; positive regulation of hematopoietic progenitor cell differentiation; positive regulation of peptidyl-tyrosine phosphorylation; positive regulation of mast cell proliferation; positive regulation of leukocyte migration; ovarian follicle development; positive regulation of hematopoietic stem cell proliferation; neural crest cell migration; positive regulation of MAP kinase activity; negative regulation of mast cell apoptotic process; extrinsic apoptotic signaling pathway in absence of ligand; ectopic germ cell programmed cell death; positive regulation of cell proliferation; cell adhesion; positive regulation of protein kinase B signaling cascade; male gonad development
Cellular component: extracellular region; integral to membrane; cytoplasm; plasma membrane; extracellular space; cytoskeleton; filopodium; lamellipodium
Molecular function: growth factor activity; stem cell factor receptor binding; cytokine activity

References:
PMID 14702039, PMID 15489334, PMID 17974005, PMID 2208279, PMID 10049787, PMID 1379846, PMID 1724381, PMID 1381905, PMID 10582791, PMID 15526160